# 3-Sulfomuconate
KEGG compound C06675

[Properties]
Formula: C6H6O7S
Exact mass: 221.9834
Mol weight: 222.17

[Reactions]
4-Sulfocatechol + Oxygen <=> 3-Sulfomuconate (R05278, EC 1.13.11.-)
3-Sulfomuconate <=> 4-Sulfolactone (R05394, EC 5.5.1.-)

[Pathways]
Aminobenzoate degradation (map00627)
Microbial metabolism in diverse environments (map01120)

[Cross-references]
PubChem: 8900
ChEBI: 27942
NIKKAJI: J762.758K
